11S Proteasome Subunit PSME3 Is a Positive Feedforward Regulator of NFKB and Important for Host Defense against Bacterial Pathogens
The 11S Proteasome Subunit PSME3 Is a Positive Feedforward Regulator of NF-κB and Important for Host Defense against Bacterial Pathogens. Jinxia Sun, et al. Cell Rep. ;14(4):737-749. PMC4740229, F7

PSME3 regulates host defense against bacterial pathogens by regulating the stability of the transcription factor KLF2. After bacterial infection or TLR ligands stimulation, PSME3, whose expression is upregulated via the NF-κB pathway, directly binds to and destabilizes KLF2, leading to augmented activation of NF-κB signaling.

Candidate Homo sapiens genes, from OCR of the figure and alias matching: CXCL10, CXCL11, CXCL12, CXCL13, CXCL14, CXCL9, PF4, CXCL1, CXCL2, CXCL3, CXCL5, CXCL6, CXCL8, PPBP, CD40, ARHGEF7, ASCC1, H3P40, RELA, SYT1, GORASP1, WNK1, PSME3, KLF2, NOS2, ISYNA1, IL18, TNF, KAT2B, EP300, NFKBIA
